# CDH23
Organism: Homo sapiens
Identifier: Q9H251
Protein name: Cadherin-23

Regulation collected from pathway and interaction resources:
1. AR (Androgen receptor) regulates transcription of CDH23 [HTRIdb; PMID 20610535]
2. NR1I2 (Nuclear receptor subfamily 1 group I member 2) induces transcription of CDH23 [HTRI, HTRIdb, DoRothEA confidence D; PMID 19129222]
3. TAL1 (T-cell acute lymphocytic leukemia protein 1) induces transcription of CDH23 [DoRothEA-A, HTRI, HTRIdb, PAZAR, ReMap, DoRothEA confidence A; PMID 20028976]
4. Binding partners, no direction known: MAGI1 [SPIKE; PMID 18971469]; MYO1C [SPIKE; PMID 17050716]; USH1C [DIP, ELM, HINT, HPRD, LMPID, Lit-BM-17, SPIKE; PMID 19297620, 12407180, 12485990, 12588794, 22879593, 15590703, 16713569]

Intercellular roles and location: adhesion, cell adhesion, cell surface, extracellular, intracellular, plasma membrane, plasma membrane transmembrane, transmembrane